ESAM-AS1 (Homo sapiens): relations recorded in Comparative Toxicogenomics Database

ESAM-AS1 is affected by aristolochic acid A [PMID 33212167].